Caption: Illustration of the gluconeogenesis pathway with major substrate precursors and regulation by phytoconstituents.
Paper: Antidiabetic phytoconstituents and their mode of action on metabolic pathways. Sudhanshu Kumar Bharti, et al. Ther Adv Endocrinol Metab. 2018 Mar;9(3):81-100. PMC5813859, F2
Pathway figure: Illustration of the gluconeogenesis pathway with major substrate precursors and regulation by phytoconstituents
